Raltegravir Potassium
Mus musculus, Comparative Toxicogenomics Database, MeSH D000068898

Raltegravir Potassium results in increased expression of mRNA:
- Aldh1a2 (PMID 34515794)

Effects on cell and tissue processes:
- Raltegravir Potassium results in decreased axis elongation, in Pluripotent Stem Cells, Cell Line, Tumor (PMID 34515794)
- Raltegravir Potassium results in decreased embryonic morphogenesis, in Pluripotent Stem Cells, Cell Line, Tumor (PMID 34515794)
